Caption: Glycogenolysis pathway with the respective disorders of enzyme deficiency (illustration by UDS). GSD, glycogen storage disease.
Paper: Non-specificity of symptoms in infantile-onset Pompe disease may delay the diagnosis and institution of treatment. Udara Dilrukshi Senarathne, et al. BMJ Case Rep. 2022;15(3):e247312. PMC8915381, F5
Pathway figure: Non-specificity of symptoms in infantile-onset Pompe disease may delay the diagnosis and institution of treatment
